MNXR182517: 3.6.3.1-RXN.ce.maizeexp.OCTAPRENYL-DIPHOSPHATE_OCTAPRENYL-DIPHOSPHATE

Reaction: all-trans-octaprenyl diphosphate (MNXM1372305) [side 1] + H(+) (MNXM1) [side 2] + ADP (MNXM40333) [side 2] + phosphate (MNXM9) [side 2] = all-trans-octaprenyl diphosphate (MNXM1372305) [side 2] + ATP (MNXM3) [side 2] + H2O (WATER) [side 2]
Mass and charge balanced. Transport between compartments.
Compounds:
- all-trans-octaprenyl diphosphate (MNXM1372305; chebi:57711), C40H65O7P2, charge -3, SMILES CC(C)=CCC/C(C)=C/CC/C(C)=C/CC/C(C)=C/CC/C(C)=C/CC/C(C)=C/CC/C(C)=C/CC/C(C)=C/COP(=O)([O-])OP(=O)([O-])[O-]
- H(+) (MNXM1; mnx:PROTON), H, charge 1, SMILES [H+]
- ADP (MNXM40333; chebi:456216), C10H12N5O10P2, charge -3, SMILES NC1=NC=NC2=C1N=CN2[C@@H]1O[C@H](COP(=O)([O-])OP(=O)([O-])[O-])[C@@H](O)[C@H]1O
- phosphate (MNXM9; chebi:43474), HO4P, charge -2, SMILES [H]OP(=O)([O-])[O-]
- ATP (MNXM3; chebi:30616), C10H12N5O13P3, charge -4, SMILES NC1=NC=NC2=C1N=CN2[C@@H]1O[C@H](COP(=O)([O-])OP(=O)([O-])OP(=O)([O-])[O-])[C@@H](O)[C@H]1O
- H2O (WATER; mnx:WATER), H2O, charge 0, SMILES [H]O[H]
EC numbers: 3.6.3.1 (Transferred entry: 7.6.2.1)

The same reaction in each source database:
- ModelSEED rxn37989 (3.6.3.1-RXN.ce.maizeexp.OCTAPRENYL-DIPHOSPHATE_OCTAPRENYL-DIPHOSPHATE): H2O [inside] + ATP [inside] + Farnesylfarnesylgeraniol [inside] = ADP [inside] + Phosphate [inside] + H+ [inside] + Farnesylfarnesylgeraniol [outside]
